One subsystem of OptFlux repository model iCyh755, a genome-scale metabolic model of an organism that the file does not name: 1 reaction.
The model file names no subsystems; reactions are grouped by the subsystem or pathway that their identifiers have in BiGG, VMH, KEGG or MetaCyc, so a group may be only a fragment of its pathway.

1. Nitrogen transport via diffusion (extracellular to periplasm)
   N2 [extracellular] <=> N2 [periplasm]

Subsystem: Transport, Outer Membrane